RHEA:69452: 3beta-hydroxy-5-androstene-7,17-dione + NADPH + H(+) = 3beta,7beta-dihydroxyandrost-5-en-17-one + NADP(+)

Participants:
- 3beta-hydroxy-5-androstene-7,17-dione [7-ketodehydroepiandrosterone]: CHEBI:183808; formula C19H26O3, charge 0; SMILES C[C@]12CC[C@H](O)CC1=CC(=O)[C@@H]1[C@@H]2CC[C@]2(C)C(=O)CC[C@@H]12
- NADPH [NADPH(4−)]: CHEBI:57783; formula C21H26N7O17P3, charge -4; SMILES NC(=O)C1=CN([C@@H]2O[C@H](COP(=O)([O-])OP(=O)([O-])OC[C@H]3O[C@@H](n4cnc5c(N)ncnc54)[C@H](OP(=O)([O-])[O-])[C@@H]3O)[C@@H](O)[C@H]2O)C=CC1
- H(+) [hydron]: CHEBI:15378; formula H, charge 1; SMILES [H+]
- 3beta,7beta-dihydroxyandrost-5-en-17-one [7β-hydroxydehydroepiandrosterone]: CHEBI:183368; formula C19H28O3, charge 0; SMILES C[C@]12CC[C@H](O)CC1=C[C@H](O)[C@@H]1[C@@H]2CC[C@]2(C)C(=O)CC[C@@H]12
- NADP(+) [NADP(3−)]: CHEBI:58349; formula C21H25N7O17P3, charge -3; SMILES NC(=O)c1ccc[n+]([C@@H]2O[C@H](COP(=O)([O-])OP(=O)([O-])OC[C@H]3O[C@@H](n4cnc5c(N)ncnc54)[C@H](OP(=O)([O-])[O-])[C@@H]3O)[C@@H](O)[C@H]2O)c1
Reaction SMILES (left to right): [H][C@]12CC[C@]3(C)C(=O)CC[C@@]3([H])[C@]1([H])C(=O)C=C1C[C@@H](O)CC[C@@]12C.NC(=O)C1=CN([C@@H]2O[C@H](COP(=O)([O-])OP(=O)([O-])OC[C@H]3O[C@@H](N4C=NC5=C4N=CN=C5N)[C@H](OP(=O)([O-])[O-])[C@@H]3O)[C@@H](O)[C@H]2O)C=CC1.[H+]>>[H][C@]12CC[C@]3(C)C(=O)CC[C@@]3([H])[C@]1([H])[C@@H](O)C=C1C[C@@H](O)CC[C@@]12C.NC(=O)C1=CC=C[N+]([C@@H]2O[C@H](COP(=O)([O-])OP(=O)([O-])OC[C@H]3O[C@@H](N4C=NC5=C4N=CN=C5N)[C@H](OP(=O)([O-])[O-])[C@@H]3O)[C@@H](O)[C@H]2O)=C1
Status: approved, chemically balanced.
Gene Ontology function: GO:0047022 7-beta-hydroxysteroid dehydrogenase (NADP+) activity
Specific form of: a 7beta-hydroxysteroid + NADP(+) = a 7-oxosteroid + NADPH + H(+) (RHEA:20233)

Enzymes curated in Swiss-Prot (9 proteins, 9 organisms):
- Homo sapiens (Human): HSD11B1, 11-beta-hydroxysteroid dehydrogenase 1 (P28845; physiological direction left-to-right; experimental; PMID:17593962)
- Bos taurus (Bovine): 11-beta-hydroxysteroid dehydrogenase 1 (Q8HZJ8; physiological direction left-to-right; by similarity)
- Cavia porcellus (Guinea pig): HSD11B1, 11-beta-hydroxysteroid dehydrogenase 1 (Q6QLL4; physiological direction left-to-right; by similarity)
- Mesocricetus auratus (Golden hamster): HSD11B1, 11-beta-hydroxysteroid dehydrogenase 1 (Q6R0J2; physiological direction left-to-right; by similarity)
- Mus musculus (Mouse): Hsd11b1, 11-beta-hydroxysteroid dehydrogenase 1 (P50172; physiological direction left-to-right; by similarity)
- Oryctolagus cuniculus (Rabbit): HSD11B1, 11-beta-hydroxysteroid dehydrogenase 1 (Q7M3I4; physiological direction left-to-right; by similarity)
- Ovis aries (Sheep): HSD11B1, 11-beta-hydroxysteroid dehydrogenase 1 (P51975; physiological direction left-to-right; by similarity)
- Rattus norvegicus (Rat): Hsd11b1, 11-beta-hydroxysteroid dehydrogenase 1 (P16232; physiological direction left-to-right; by similarity)
- Saimiri sciureus (Common squirrel monkey): HSD11B1, 11-beta-hydroxysteroid dehydrogenase 1 (Q29608; physiological direction left-to-right; by similarity)

Literature: PMID:17593962
